MNXR114456: asperlicin C,NADPH:oxygen oxidoreductase

Reaction: asperlicin C (MNXM1100885) + H(+) (MNXM1) + O2 (MNXM735438) + NADPH (MNXM738702) = NADP(+) (MNXM5) + asperlicin E (MNXM729210) + H2O (WATER)
Mass and charge balanced.
EC numbers: 1.14.13.216 (asperlicin C monooxygenase)

The same reaction in each source database:
- KEGG R11157 (asperlicin C,NADPH:oxygen oxidoreductase): Asperlicin C + NADPH + H+ + Oxygen <=> Asperlicin E + NADP+ + H2O
- Rhea 49056: asperlicin C + NADPH + O2 + H(+) = asperlicin E + NADP(+) + H2O
